Curated chemical-gene interactions, Comparative Toxicogenomics Database
Organism: Danio rerio

Interactions in context:
- UGT1A1 protein results in increased glucuronidation of the compound (PMID 24728488)
- UGT1A7 protein results in increased glucuronidation of the compound (PMID 24728488)
- UGT1B1 protein results in increased glucuronidation of the compound (PMID 24728488)

Compound: Hymecromone (MeSH D006923)
